MNXR153174: coenzyme F390 hydrolase (ATP)

Reaction: coenzyme F390 (adenosine) (MNXM1103504) + H2O (WATER) = oxidized coenzyme F420-2 (MNXM1364226) + AMP (MNXM728294)
Not balanced or not checked.

The same reaction in each source database:
- ModelSEED rxn10464 (coenzyme F390 hydrolase (ATP); CF3Ha): H2O + coenzyme F390 (adenosine) = AMP + H+ + coenzyme ferredoxin 420-2 (oxidized)
